Reaction: 2-Oxo-3-hydroxypropane-1-sulfonate + NADH + H+ <=> (R)-2,3-Dihydroxypropane-1-sulfonate + NAD+
KEGG reaction R13575

## Equation
2-Oxo-3-hydroxypropane-1-sulfonate + NADH + H+ <=> (R)-2,3-Dihydroxypropane-1-sulfonate + NAD+

## Compounds
NAD+ (C00003, C21H28N7O14P2)
NADH (C00004, C21H29N7O14P2)
H+ (C00080, H)
(R)-2,3-Dihydroxypropane-1-sulfonate (C19675, C3H8O5S)
2-Oxo-3-hydroxypropane-1-sulfonate (C23082)

## Substrate-product pairs
(R)-2,3-Dihydroxypropane-1-sulfonate / 2-Oxo-3-hydroxypropane-1-sulfonate (RC00029)

## Pathways
Sulfoquinovose metabolism (map00566)
Metabolic pathways (map01100)

## Enzymes
(EC 1.1.1.-)

## Orthologs
(R)-2,3-Dihydroxypropane-1-sulfonate 2-dehydrogenase (hpsP, K28643)

## Comment
(R)-DHPS 2-dehydrogenase

## References
Mayer J et al. 2,3-Dihydroxypropane-1-sulfonate degraded by Cupriavidus pinatubonensis JMP134: purification of dihydroxypropanesulfonate 3-dehydrogenase. Microbiology 156:1556-64 (2010) PMID:20150239
